enterotoxin A, Staphylococcal
Homo sapiens, Comparative Toxicogenomics Database, MeSH C026066

Enterotoxin A, Staphylococcal results in increased expression of protein:
- IFNG, IL2, LTA, TNF (PMID 1371491)

Enterotoxin A, Staphylococcal results in increased expression of mRNA:
- IL17A (PMID 26738536)

Interactions in context:
- Cyclosporine inhibits the reaction [enterotoxin A, Staphylococcal results in increased expression of IFNG protein] (PMID 1371491)
- Tacrolimus inhibits the reaction [enterotoxin A, Staphylococcal results in increased expression of IFNG protein] (PMID 1371491)
- enterotoxin A, Staphylococcal results in increased expression of and results in increased secretion of IL17A protein (PMID 26738536)
- JAK3 affects the reaction [enterotoxin A, Staphylococcal results in increased secretion of IL17A protein] (PMID 26738536)
- tofacitinib inhibits the reaction [enterotoxin A, Staphylococcal results in increased expression of and results in increased secretion of IL17A protein] (PMID 26738536)
- Cyclosporine inhibits the reaction [enterotoxin A, Staphylococcal results in increased expression of IL2 protein] (PMID 1371491)
- Tacrolimus inhibits the reaction [enterotoxin A, Staphylococcal results in increased expression of IL2 protein] (PMID 1371491)
- Cyclosporine inhibits the reaction [enterotoxin A, Staphylococcal results in increased expression of LTA protein] (PMID 1371491)
- Tacrolimus inhibits the reaction [enterotoxin A, Staphylococcal results in increased expression of LTA protein] (PMID 1371491)
- enterotoxin A, Staphylococcal results in increased phosphorylation of and results in increased activity of STAT3 protein (PMID 26738536)
- Cyclosporine inhibits the reaction [enterotoxin A, Staphylococcal results in increased expression of TNF protein] (PMID 1371491)
- Tacrolimus inhibits the reaction [enterotoxin A, Staphylococcal results in increased expression of TNF protein] (PMID 1371491)

Effects on cell and tissue processes:
- enterotoxin A, Staphylococcal results in increased lymphocyte activation, in Blood, Leukocytes, Mononuclear, Cells, Cultured (PMID 1371491)
